Relations of Homo sapiens DEFB108B in Comparative Toxicogenomics Database, through Pathway Commons
Gene-to-gene relations here were derived automatically, often by joining two papers through a shared chemical. They need not mean that one gene acts on the other.

DEFB108B is affected by CGP 52608 [PMID 28238834]; Resveratrol [PMID 23557933]; cadmium atom [PMID 24376830]; malathion [PMID 37047231]; valproic acid [PMID 29154799].
DEFB108B is in a complex with RORA.